Organism: Hypoxylon sp. (strain EC38)

Member: Atrochrysone carboxylic acid decarboxylase, gene K449DRAFT_399765, UniProt P0DY54, EC 4.1.1.-
  (3R)-atrochrysone 2-carboxylate + H(+) => (3R)-atrochrysone + CO2 [RHEA:64264] PMID:31028901
  Evidence for the pathway: experimental (PMID:31028901)
Member: Atrochrysone carboxyl ACP thioesterase, gene K449DRAFT_408635, UniProt P0DY61, EC 3.1.2.-
  (3R)-atrochrysone 2-carbonyl-[ACP] + H2O => (3R)-atrochrysone 2-carboxylate + holo-[ACP] + H(+) [RHEA:64236] PMID:31028901
  Cofactors: Zn(2+)
  Function: Atrochrysone carboxyl ACP thioesterase; part of the gene cluster that mediates the biosynthesis of anthraquinones, compounds noted for their medicinal applications as antiviral, laxative, anti-inflammatory, immunosuppressive and antitumor agents (PubMed:31028901). Within the pathway, the atrochrysone carboxyl ACP thioesterase breaks the thioester bond to release the atrochrysone carboxylic acid from the atrochrysone carboxylic acid synthase (ACAS) (PubMed:31028901).
  Evidence for the pathway: experimental (PMID:31028901)

Pathway: Secondary metabolite biosynthesis in Hypoxylon sp. (strain EC38).
